MNXR156937: 2 Nonanone exchange

Reaction: 2 Nonanone (MNXM1093408) [side 1] = 2 Nonanone (MNXM1093408) [side 2]
Mass and charge balanced. Transport between compartments.
Compounds:
- 2 Nonanone (MNXM1093408; biggM:n2one)

The same reaction in each source database:
- BiGG EX_n2one_e (2 Nonanone exchange): 2 Nonanone [model boundary] = 2 Nonanone [extracellular]
- BiGG N2ONEtex (N2ONE transport via diffusion extracellular to periplasm): 2 Nonanone [periplasm] = 2 Nonanone [extracellular]
- BiGG N2ONEtpp (N2ONE transport via diffusion periplasm): 2 Nonanone [cytosol] = 2 Nonanone [periplasm]
